Reaction: NADP(+) + (25R)-3alpha,7alpha,12alpha-trihydroxy-5beta-cholestan-26-oate + H2O = (25R)-3alpha,7alpha,12alpha-trihydroxy-5beta-cholestan-26-al + O2 + NADPH
Mass and charge balanced.
Compounds:
- NADP(+) (MNXM5; chebi:58349), C21H25N7O17P3, charge -3, SMILES NC(=O)C1=CC=C[N+]([C@@H]2O[C@H](COP(=O)([O-])OP(=O)([O-])OC[C@H]3O[C@@H](N4C=NC5=C4N=CN=C5N)[C@H](OP(=O)([O-])[O-])[C@@H]3O)[C@@H](O)[C@H]2O)=C1
- (25R)-3alpha,7alpha,12alpha-trihydroxy-5beta-cholestan-26-oate (MNXM730275; chebi:58734), C27H45O5, charge -1, SMILES C[C@H](CCC[C@@H](C)[C@H]1CC[C@H]2[C@@H]3[C@H](O)C[C@@H]4C[C@H](O)CC[C@]4(C)[C@H]3C[C@H](O)[C@]12C)C(=O)[O-]
- H2O (WATER; mnx:WATER), H2O, charge 0, SMILES [H]O[H]
- (25R)-3alpha,7alpha,12alpha-trihydroxy-5beta-cholestan-26-al (MNXM730282; chebi:48940), C27H46O4, charge 0, SMILES C[C@H](CCC[C@@H](C)C=O)[C@H]1CC[C@H]2[C@@H]3[C@H](O)C[C@@H]4C[C@H](O)CC[C@]4(C)[C@H]3C[C@H](O)[C@]12C
- O2 (MNXM735438; chebi:15379), O2, charge 0, SMILES O=O
- NADPH (MNXM738702; chebi:57783), C21H26N7O17P3, charge -4, SMILES NC(=O)C1=CN([C@@H]2O[C@H](COP(=O)([O-])OP(=O)([O-])OC[C@H]3O[C@@H](N4C=NC5=C4N=CN=C5N)[C@H](OP(=O)([O-])[O-])[C@@H]3O)[C@@H](O)[C@H]2O)C=CC1

The same reaction in each source database:
- BiGG: H2O H2O + Nicotinamide adenine dinucleotide phosphate + 3alpha,7alpha,12alpha-Trihydroxy-5beta-cholestanoate = Nicotinamide adenine dinucleotide phosphate - reduced + O2 O2 + 3alpha,7alpha,12alpha-Trihydroxy-5beta-cholestan-26-al
- ModelSEED: NADPH + O2 + 3alpha,7alpha,12alpha-Trihydroxy-5beta-cholestan-26-al = H2O + NADP + 3alpha,7alpha,12alpha-Trihydroxy-5beta-cholestanate
- VMH: O2 + Nicotinamide adenine dinucleotide phosphate - reduced + 3alpha,7alpha,12alpha-trihydroxy-5beta-cholestan-26-al => Water + Nicotinamide adenine dinucleotide phosphate + 3alpha,7alpha,12alpha-Trihydroxy-5beta-cholestanoate

Names: 5-beta-cholestane-3-alpha,7-alpha,12-alpha-triol 27-hydroxylase; 3alpha,7alpha,12alpha-trihydroxy-5beta-cholestanoate,NADPH:oxygen oxidoreductase (26-hydroxylating); 3alpha,7alpha,12alpha-trihydroxy-5beta-cholestanoate,NADPH:oxygenoxidoreductase (26-hydroxylating); R08761
EC numbers: 1.14.13.15 (Transferred entry: 1.14.15.15)
Source identifiers: BiGG P45027A13m, ModelSEED rxn14149, VMH P45027A13m
MetaNetX MNXR102266
